PSMB8
Type: protein
Organism: Homo sapiens
Identifier: P28062
Protein name: Proteasome subunit beta type-8

Curated causal relations that act on it:
carfilzomib (chemical) down-regulates the activity of PSMB8 by chemical inhibition.
  Evidence (PMID 19348473; Homo sapiens, MOLT-4 cell): Carfilzomib selectively inhibits the CT-L activity of the 20S proteasome and displays equivalent potency against β5 and LMP7 with minimal cross reactivity to other protease classes.